ribonuclease P protein component (rnpA, PA5569)

Organism: Pseudomonas aeruginosa PAO1
Location: Cytoplasmic
General function: tRNA processing, tRNA 5'-leader removal
Specific function: ribonuclease P activity, tRNA binding